Sovaprevir (USAN)
KEGG drug D10166

Properties
* Formula: C43H53N5O8S
* Exact mass: 799.3615
* Mol weight: 799.98

Efficacy
* Antiviral, Protease inhibitor

Targets
* HCV NS3/4A protease

Pathways of the targets
* Viral genome structure (ko03230)
* Viral replication (ko03240)
* Hepatitis C (ko05160)

Class
* Antiviral
* DG03198  Anti-HCV agent
* DG02001  HCV NS3/4A protease inhibitor

Classification
* Drug groups > Antiviral > DG03198  Anti-HCV agent > DG02001  HCV NS3/4A protease inhibitor
* Antimicrobials > Antivirals > Polyprotein cleavage inhibitor > HCV NS3/4A inhibitor

Comment
* Peptidomimetics
* Treatment of hepatitis C

Cross-references
* CAS: 1001667-23-7
* PubChem: 135626884
* ChEBI: 177769
* LigandBox: D10166
